baccharis oxide synthase
KEGG ortholog K21943
Symbol: BOS
EC: 5.4.99.51

Functional classification:
- KEGG Orthology (KO) > Not Included in Pathway or Brite > Unclassified: metabolism > Enzymes with EC numbers
- Enzymes > 5. Isomerases > 5.4  Intramolecular transferases > 5.4.99  Transferring other groups > 5.4.99.51  baccharis oxide synthase

References:
- Shibuya M et al. Biosynthesis of baccharis oxide, a triterpene with a 3,10-oxide bridge in the A-ring. Org Lett 10:5071-4 (2008) doi:10.1021/ol802072y
